hsa-miR-3196
Homo sapiens, miRTarBase

Content: experimentally tested microRNA to target interactions; genes are those of the organism named

Repressed targets with strong evidence (1):
- MYOD1 (myogenic differentiation 1): Luciferase reporter assay, qRT-PCR, Western blot; PMID 27780918

Weak evidence from CLASH, PMID 23622248 (1):
NDE1

Weak evidence from HITS-CLIP, PMID 19536157 (4):
- FAM193A (family with sequence similarity 193 member A)
- GMDS (GDP-mannose 4,6-dehydratase)
- MAPK8IP2 (mitogen-activated protein kinase 8 interacting protein 2)
- VPS18 (VPS18 core subunit of CORVET and HOPS complexes)

Weak evidence from HITS-CLIP, PMID 23313552 (2):
- SCAMP3 (secretory carrier membrane protein 3)
- RNF144B (ring finger protein 144B)

Weak evidence from HITS-CLIP, PMID 23824327 (8):
BHMT2, LEPROTL1, LYRM4, OLR1, PCDHB2, RSBN1L, SHISA2, SLC9A7

Weak evidence from PAR-CLIP, PMID 20371350 (3):
- FSCN1 (fascin actin-bundling protein 1)
- MARVELD1 (MARVEL domain containing 1)
- SKI (SKI proto-oncogene)

Weak evidence from PAR-CLIP, PMID 21572407 (1):
ENTPD5

Weak evidence from PAR-CLIP, PMID 22012620 (1):
SIGLEC12

Weak evidence from PAR-CLIP, PMID 22100165 (2):
CBARP, XPO6

Weak evidence from PAR-CLIP, PMID 23446348 (3):
- ATG2A (autophagy related 2A)
- CASP16P (caspase 16, pseudogene)
- PITX3 (paired like homeodomain 3)

Weak evidence from PAR-CLIP, PMID 23592263 (37):
- ASCL2 (achaete-scute family bHLH transcription factor 2)
- BICDL1 (BICD family like cargo adaptor 1)
- C10orf55 (chromosome 10 putative open reading frame 55)
- C3orf36 (chromosome 3 putative open reading frame 36)
- CLCN7 (Cl-/H+ antiporter 7)
- DPF1 (double PHD fingers 1)
- ENG (endoglin)
- FAM43A (family with sequence similarity 43 member A)
- FEM1A (fem-1 homolog A)
- FXYD1 (FXYD domain containing ion transport regulator 1)
- GPAT4 (glycerol-3-phosphate acyltransferase 4)
- H2AX (H2A.X variant histone)
- KCNK3 (potassium two pore domain channel subfamily K member 3)
- MELTF (melanotransferrin)
- MIDN (midnolin)
- MINK1 (misshapen like kinase 1)
- MSC (musculin)
- NANOS1 (nanos C2HC-type zinc finger 1)
- NEUROD2 (neuronal differentiation 2)
- NRGN (neurogranin)
- OTUB1 (OTU deubiquitinase, ubiquitin aldehyde binding 1)
- POU3F1 (POU class 3 homeobox 1)
- POU3F3 (POU class 3 homeobox 3)
- RAB11B (RAB11B, member RAS oncogene family)
- RASD1 (ras related dexamethasone induced 1)
- RXRB (retinoid X receptor beta)
- SESTD1 (SEC14 and spectrin domain containing 1)
- SLITRK5 (SLIT and NTRK like family member 5)
- ST7L (suppression of tumorigenicity 7 like)
- STMN3 (stathmin 3)
- SYNGR1 (synaptogyrin 1)
- TACC3 (transforming acidic coiled-coil containing protein 3)
- THSD4 (thrombospondin type 1 domain containing 4)
- TULP1 (TUB like protein 1)
- UNK (unk zinc finger)
- VPS51 (VPS51 subunit of GARP complex)
- WSCD1 (WSC domain sialate O sulfotransferase 1)

Weak evidence from PAR-CLIP, PMID 24398324 (5):
MSI1, PCGF3, SLC10A7, MAPK8IP3, ZNF385A

Weak evidence from PAR-CLIP, PMID 26701625 (32):
REPIN1 PBX2 ZBTB7B UQCC3 SBF1 GMEB2 SLC7A5 TPM3 REXO1 LSP1 AMH RUNX3 CBX8 GNAI2 GATAD2A CDKN1A ZNF516 BCL9L SBK1 MAPKAPK2 MTA1 PHACTR4 SLC39A11 SPATA2 CSK
RPL28 MRPL44 ZCCHC3 FOXK1 ASB16 NACC1 RHOB

Weak evidence from PAR-CLIP, PMID 27292025 (3):
POGLUT3, SALL4, TOR4A
